Recent Advances in Postharvest Application of Exogenous Phytohormones for Quality Preservation of Fruits and Vegetables
Recent Advances in Postharvest Application of Exogenous Phytohormones for Quality Preservation of Fruits and Vegetables. Sbulelo Mwelase, et al. Plants (Basel). 2024 Nov;13(22). PMC11598769, F3

Major pathways for Trp-dependent and Trp-independent IAA synthesis [125]
